Organism: Homo sapiens

Steps in order:

Step 1. Viral dsRNA:TLR3:TICAM1 complex recruits TRAF6
TRAF6 is recruited to the N-terminal domain of TICAM1 and this event is followed by auto polyubiquitination and oligomerization of TRAF6.
Inputs: viral dsRNA:TLR3:TRIF [endosome membrane] + TRAF6 [cytosol]
Outputs: viral dsRNA:TLR3:TRIF:TRAF6 [endosome membrane]
Where:
  viral dsRNA:TLR3:TRIF = complex of 2 TICAM1, viral dsRNA :TLR3
  viral dsRNA :TLR3 = complex of TLR3 ligand, 2 TLR3
  TLR3 ligand = any of Rotavirus dsRNA, HSV1 dsRNA intermediate form, HCV dsRNA intermediate form, HBV dsRNA intermediate form, FLUAV dsRNA Stranded
  viral dsRNA:TLR3:TRIF:TRAF6 = complex of TRAF6, viral dsRNA:TLR3:TRIF
References, PMID: 20047764, 11057907, 19112497
Follows, from another pathway: Viral dsRNA:TLR3 recruits TRIF (TICAM1)
Followed by: step 2

Step 2. Auto ubiqitination of TRAF6 bound to viral dsRNS:TLR3:TICAM1 complex
TRAF6 possesses ubiquitin ligase activity and undergoes K-63-linked auto-ubiquitination. In the first step, ubiquitin is activated by an E1 ubiquitin activating enzyme. The activated ubiquitin is transferred to a E2 conjugating enzyme (a heterodimer of proteins Ubc13 and Uev1A) forming the E2-Ub thioester. Finally, in the presence of ubiquitin-protein ligase E3 (TRAF6, a RING-domain E3), ubiquitin is attached to the target protein (TRAF6 on residue Lysine 124) through an isopeptide bond between the C-terminus of ubiquitin and the epsilon-amino group of a lysine residue in the target protein. In contrast to K-48-linked ubiquitination that leads to the proteosomal degradation of the target protein, K-63-linked polyubiquitin chains act as a scaffold to assemble protein kinase complexes and mediate their activation through proteosome-independent mechanisms. This K63 polyubiquitinated TRAF6 activates the TAK1 kinase complex.
Inputs: viral dsRNA:TLR3:TRIF:TRAF6 [endosome membrane] + 3 ubiquitin [cytosol]
Outputs: viral dsRNA:TLR3:TICAM1:K63pUb-TRAF6 [endosome membrane]
Where:
  ubiquitin = any of RPS27A(1-76), UBA52(1-76), UBB(1-76), UBB(77-152), UBB(153-228), UBC(1-76), UBC(77-152), UBC(153-228), UBC(229-304), UBC(305-380), UBC(381-456), UBC(457-532), UBC(533-608), UBC(609-684)
  viral dsRNA:TLR3:TICAM1:K63pUb-TRAF6 = complex of viral dsRNA:TLR3:TRIF, K63polyUb-TRAF6
  K63polyUb-TRAF6: with ubiquitinylated lysine at 124
References, PMID: 19675569, 17135271
Followed by: step 3

Step 3. Activated TRAF6 synthesizes unanchored polyubiquitin chains upon TLR3 stimulation
E3 ubiquitin ligase TRAF6 generates free K63 -linked polyubiquitin chains that non-covalently associate with ubiquitin receptors of TAB2/TAB3 regulatory proteins of the TAK1 complex, leading to the activation of the TAK1 kinase.
Inputs: ubiquitin
Outputs: K63polyUb
Compartment: cytosol
Enzyme or catalyst: viral dsRNA:TLR3:TICAM1:K63pUb-TRAF6 [endosome membrane], ubiquitin-protein transferase activity (active unit: TRAF6) (EC 6.3.2.19)
References, PMID: 19675569
Followed by: step 4

Step 4. Activated TLR3:TRIF:K63pUb-TRAF6 recruits TAK1complex
TAK1-binding protein 2 (TAB2) and/or TAB3, as part of a complex that also contains TAK1 and TAB1, binds polyubiquitinated TRAF6. The TAB2 and TAB3 regulatory subunits of the TAK1 complex contain C-terminal Npl4 zinc finger (NZF) motifs that recognize with Lys63-pUb chains (Kanayama et al. 2004). The recognition mechanism is specific for Lys63-linked ubiquitin chains [Kulathu Y et al 2009]. TAK1 can be activated by unattached Lys63-polyubiquitinated chains when TRAF6 has no detectable polyubiquitination (Xia et al. 2009) and thus the synthesis of these chains by TRAF6 may be the signal transduction mechanism.This binding leads to autophosphorylation and activation of TAK1.
Inputs: 2 TAB1:TAB2,TAB3:TAK1 [cytosol] + viral dsRNA:TLR3:TICAM1:K63pUb-TRAF6 [endosome membrane] + 2 K63polyUb [cytosol]
Outputs: viral dsRNA:TLR3:TRIF:polyUb-TRAF6:TAK1:TAB1:TAB2/TAB3: free polyUb chain [endosome membrane]
Where:
  TAB1:TAB2,TAB3:TAK1 = complex of TAB2,TAB3, TAB1, MAP3K7
  TAB2,TAB3 = any of TAB2, TAB3
  viral dsRNA:TLR3:TRIF:polyUb-TRAF6:TAK1:TAB1:TAB2/TAB3: free polyUb chain = complex of 2 TAB1, 2 TAB2/3, viral dsRNA:TLR3:TICAM1:K63pUb-TRAF6, 2 MAP3K7, 2 K63polyUb
  TAB2/3 = any of TAB2, TAB3
References, PMID: 19675569, 17496917, 15327770, 12609980
Followed by: step 5

Step 5. Activation of recruited TAK1 within the activated TLR3 complex
TAK1 complex consists of transforming growth factor-beta (TGFB)-activated kinase (TAK1) and TAK1-binding protein 1 (TAB1), TAB2 and TAB3. TAK1 requires TAB1 for its kinase activity (Shibuya et al. 1996, Sakurai et al. 2000). TAB1 promotes TAK1 autophosphorylation at the kinase activation lobe, probably through an allosteric mechanism (Brown et al. 2005, Ono et al. 2001). The TAK1 complex is regulated by polyubiquitination. Binding of TAB2 and TAB3 to Lys63-linked polyubiquitin chains leads to the activation of TAK1 by an uncertain mechanism. Binding of multiple TAK1 complexes to the same polyubiquitin chain may promote oligomerization of TAK1, facilitating TAK1 autophosphorylation and subsequent activation of its kinase activity (Kishimoto et al. 2000). The binding of TAB2/3 to polyubiquitinated TRAF6 may facilitate polyubiquitination of TAB2/3 by TRAF6 (Ishitani et al. 2003), which might result in conformational changes within the TAK1 complex that lead to TAK1 activation. Another possibility is that TAB2/3 may recruit the IKK complex by binding to ubiquitinated NEMO; polyubiquitin chains may function as a scaffold for higher order signaling complexes that allow interaction between TAK1 and IKK (Kanayama et al. 2004).
Inputs: viral dsRNA:TLR3:TRIF:polyUb-TRAF6:TAK1:TAB1:TAB2/TAB3: free polyUb chain [endosome membrane] + 4 ATP [cytosol]
Outputs: 4 ADP [cytosol] + viral dsRNA:TLR3:TRIF:pUb-TRAF6:TAB1:TAB2,TAB3:free polyUb: p-TAK1 [endosome membrane]
Enzyme or catalyst: viral dsRNA:TLR3:TRIF:polyUb-TRAF6:TAK1:TAB1:TAB2/TAB3: free polyUb chain [endosome membrane], MAP kinase kinase kinase kinase activity (active unit: MAP3K7) (EC 2.7.11)
Where:
  viral dsRNA:TLR3:TRIF:pUb-TRAF6:TAB1:TAB2,TAB3:free polyUb: p-TAK1 = complex of 2 TAB1, 2 TAB2/3, viral dsRNA:TLR3:TICAM1:K63pUb-TRAF6, 2 p-T184,T187-MAP3K7, 2 K63polyUb
  p-T184,T187-MAP3K7: with O-phospho-L-threonine at 184, O-phospho-L-threonine at 187
References, PMID: 16260493, 17496917, 15327770, 12609980, 16186825, 10702308, 14633987
Followed by: step 6

Step 6. Phosphorylated TAK1 dissociates from the TLR3 receptor complex
Phosphorylated TAK1 complexed with TRAF6-TAB1-TAB2/TAB3 leaves the activated TLR4 complex and translocates to the cytosol
Inputs: viral dsRNA:TLR3:TRIF:pUb-TRAF6:TAB1:TAB2,TAB3:free polyUb: p-TAK1 [endosome membrane]
Outputs: viral dsRNA:TLR3:TRIF [endosome membrane] + K63pUb-TRAF6:TAB1:TAB2,TAB3:free pUb:p-T-TAK1 [cytosol]
Where:
  K63pUb-TRAF6:TAB1:TAB2,TAB3:free pUb:p-T-TAK1 = complex of 2 TAB2,TAB3, K63polyUb-TRAF6, 2 TAB1, 2 p-T184,T187-MAP3K7, 2 K63polyUb
References, PMID: 12609980, 12242293
Leads on, in another pathway, to: activated human TAK1 phosphorylates MKK3/MKK6; Activated TAK1 phosphorylates MKK4/MKK7; Activated TAK1 mediates phosphorylation of the IKK Complex

Genes (11): MAP3K7, RPS27A, TAB1, TAB2, TAB3, TICAM1, TLR3, TRAF6, UBA52, UBB, UBC

These steps make up the pathway: TICAM1,TRAF6-dependent induction of TAK1 complex
Reactome R-HSA-9014325; GO: canonical NF-kappaB signal transduction (GO:0007249)

Parent pathway: Toll Like Receptor 3 (TLR3) Cascade

In human, together with ubiquitin-conjugating E2-type enzymes UBC13 and UEV1A (also known as UBE2V1), TRAF6 catalyses Lys63-linked ubiquitination. It is believed that auto polyubiquitination and oligomerization of TRAF6 is followed by binding the ubiquitin receptors of TAB2 or TAB3 (TAK1 binding protein 2 and 3), which stimulates phosphorylation and activation of TGF beta-activated kinase 1(TAK1).
TAK1 phosphorylates IKK alpha and IKK beta, which in turn phosphorylate NF-kB inhibitors - IkB and eventually results in IkB degradation and NF-kB translocation to the nucleus. Also TAK1 mediates JNK and p38 MAP kinases activation by phosphorylating MKK4/7 and MKK3/6 respectivly resulting in the activation of many transcription factors.
The role of TRAF6 is somewhat controversial and probably cell type specific. TRAF6 autoubiquitination was found to be dispensable for TRAF6 function to activate TAK1 pathway. These findings are consistent with the new mechanism of TRAF6-mediated NF-kB activation that was suggested by Xia et al. (2009). TRAF6 generates unanchored Lys63-linked polyubiquitin chains that bind to the regulatory subunits of TAK1 (TAB2 or TAB3) and IKK(NEMO), leading to the activation of the kinases.
Xia et al. (2009) demonstrated in vitro that unlike polyubiquitin chains covalently attached to TRAF6 or IRAK, TAB2 and NEMO-associated ubiquitin chains were found to be unanchored and susceptible to N-terminal ubiquitin cleavage. Only K63-linked polyubiquitin chains, but not monomeric ubiquitin, activated TAK1 in a dose-dependent manner. Optimal activation of the IKK complex was achieved using ubiquitin polymers containing both K48 and K63 linkages.
Furthermore, the authors proposed that the TAK1 complexes might be brougt in close proximity by binding several TAB2/3 to a single polyubiquitin chain to facilitate TAK1 kinase trans-phosphorylation. Alternativly, the possibility that polyUb binding promotes allosteric activation of TAK1 complex should be considered (Walsh et al 2008).
References, PMID: 19675569, 19112497